Regulon: BioR regulon
Organism: Azorhizobium caulinodans ORS 571
Source: RegPrecise 3
Regulator type: Transcription factor
Regulation mode: repressor
Size: 3 genes in 2 operons
Method: comparative genomics reconstruction; positions are relative to the first gene's start codon
Biological process: Biotin biosynthesis
Regulator family: GntR/Others
Regulator locus tag: AZC_0363
Regulog: BioR - Rhizobiales

Regulated operons:
- bioR. Site: TTATCTATAA at -13 (score 4.8). Genes: bioR (AZC_0363): Biotin metabolism regulatory protein BioR, GntR family.
- bioY-bioB. Site: TTATCTATAA at 28 (score 4.8). Genes: bioY (AZC_0362): Substrate-specific component BioY of biotin ECF transporter; bioB (AZC_0361): Biotin synthase (EC 2.8.1.6).
